# (1-Hydroxycyclohexan-1-yl)acetyl-CoA
KEGG compound C04316

Properties
Formula: C29H48N7O18P3S
Exact mass: 907.1989
Mol weight: 907.72

Reactions
(1-Hydroxycyclohexan-1-yl)acetyl-CoA <=> Acetyl-CoA + Cyclohexanone (R02232, EC 4.1.3.35)

Classification
Lipids > FA  Fatty acyls > FA07 Fatty esters > FA0705 Fatty acyl CoAs

Cross-references
PubChem: 6974
LIPIDMAPS: LMFA07050100
NIKKAJI: J2.749.664D
